A KEGG ortholog group

[Functional classification]
KEGG Orthology (KO) > Brite Hierarchies > Protein families: signaling and cellular processes > Transporters
Transporters > Other transporters > Pores ion channels

Name of this ortholog: voltage-gated cation channel
KEGG ortholog K21862
Symbol: DSC1, NaCP60E

[Genes in model organisms]
Drosophila melanogaster (fruit fly): NaCP60E

[Cross-references]
GO: 0022843 0005248
TC: 1.A.1.10.13

[References]
Zhang T et al. Molecular characterization and functional expression of the DSC1 channel. Insect Biochem Mol Biol 41:451-8 (2011) PMID:21571069
